Organism: Homo sapiens

Steps (the source gives no order):

Reaction 1: Proteasomal cleavage of intracellular substrate (PA28-alpha-beta-20S proteasome catalyst)
PA28 proteasomes consist of the 20S CP and the PA28 regulatory particle that does not have a ubiquitin receptor. Binding of PA28 to the 20S CP promotes Ub-, ATP-independent protein breakdown. PA28 proteasomes are thought to be important for rapid degradation of misfolded proteins under conditions of oxidative stress (Habib JA et al., 2020; Chen J et al., 2021; Zhao J et al. 2022; reviewed by Thomas T et al. 2023).
Equation: antigenic substrate + H2O -> oligopeptide fragment (3-7aa) + oligopeptide fragment (8-16aa) + oligopeptide
Compartment: cytosol
Catalyst: PA28-alpha-beta-20S proteasome, endopeptidase activity (active unit: PSMB5, PSMB6, PSMB7)
Where:
  oligopeptide fragment (3-7aa) = oligopeptide
  oligopeptide fragment (8-16aa) = oligopeptide
  PA28-alpha-beta-20S proteasome = complex of 20S CP, PSME1:PSME2 heteroheptamer
  20S CP = complex of 2 20S CP inner ring, 2 20S CP outer ring
  20S CP inner ring = complex of PSMB3, PSMB7, PSMB5, PSMB6, PSMB4, PSMB2, PSMB1
  20S CP outer ring = complex of PSMA6, PSMA3, PSMA7, PSMA1, PSMA5, PSMA2, PSMA4
  PSME1:PSME2 heteroheptamer = complex of 4 PSME1, 3 PSME2
Evidence (PubMed): 32978409, 38326304, 33531497, 37759726, 35858375
Follows, from another pathway: Formation of the PA28-alpha-beta-20S proteasome
Leads on, in another pathway, to: Trimming of N-ter extended precursor fragments by cytosolic aminopeptidases; Transport of Antigen peptide in to ER

Reaction 2: Proteasomal cleavage of intracellular substrate (immunoproteasome catalyst)
The ubiquitin (Ub)-dependent and Ub-independent proteasomal degradation is crucial for the turnover of damaged and regulatory proteins within cells. This mechanism also generates antigenic peptides that can be loaded on to class I major histocompatibility complex (MHC I) molecules and presented externally to cytotoxic CD8+ T lymphocytes (CTLs) (Mamrosh JL et al., 2023; reviewed by Embgenbroich M & Burgdorf S 2018; Admon A 2023).
This Reactome event shows Ub-independent antigen processing by immunoproteasome, a specialized form of the proteasome in which the standard catalytic subunits PSMB6 (β1), PSMB7 (β2), and PSMB5 (β5) of 20S core particle (CP) are replaced with PSMB9 (β1i), PSMB10 (β2i), and PSMB8 (β5i), respectively (Shin EC et al., 2006; Bai M et al., 2014; Santos R et al., 2017). This variation of the core particle is known as 20S iCP. Immunoproteasomes utilize the PA28 regulatory particle, a heteroheptamer of 4xPSME1:3xPSME2, to degrade substrates (Lesne J et al., 2020; Chen J et al., 2021). The catalytic and regulatory subunits of immunoproteasomes are constitutively expressed in various immune cells, such as T cells, B cells, and antigen-presenting cells (Inholz K et al., 2024; reviewed by McCarthy MK & Weinberg JB 2015). Their expression is also induced by pro-inflammatory cytokines such as interferon-gamma (IFNγ), type I interferons, and tumor necrosis factor alpha (TNF-α) in infected cells (Heink S et al. 2005; Niewerth D et al., 2014; reviewed by Kimura H et al. 2015; McCarthy MK & Weinberg JB 2015). While both standard catalytic β subunits of 20S CP and their immunoproteasome counterparts of 20S iCP exhibit caspase-like, trypsin-like, and chymotrypsin-like proteolytic activities, immunoproteasomes possess enhanced chymotrypsin- and trypsin-like activities, alongside with the reduced caspase-like activity (Cascio P et al., 2001; Kim S et al., 2022). These distinct enzymatic properties of immunoproteasomes generate C-terminal cleavage patterns that enhance loading of peptides onto MHC class I for immune presentation to killer T cells (reviewed in Tomko and Hochstrasser 2013). The peptides generated by the proteasome are either of the ideal length for binding to MHC class I molecules, ranging from 8 to 9 amino acids, or can be further cleaved by cytoplasmic aminopeptidases, including leucine aminopeptidase, puromycin-sensitive aminopeptidase, bleomycin hydrolase, and tripeptidyl peptidase II (Hearn A et al., 2010; Kim E et al., 2010). Within the endoplasmic reticulum (ER), extended peptides can be further trimmed by ER-resident aminopeptidases (ERAP1 and ERAP2) before being loaded onto MHC class I molecules (Rock KL et al., 2004; Saveanu L et al., 2005; Hearn A et al., 2010).
Equation: antigenic substrate + H2O -> oligopeptide fragment (3-7aa) + oligopeptide fragment (8-16aa) + oligopeptide
Compartment: cytosol
Catalyst: Immunoproteasome, endopeptidase activity (active unit: PSMB10, PSMB8, PSMB9)
Where:
  Immunoproteasome = complex of 20S immunoproteasome core particle, PSME1:PSME2 heteroheptamer
  20S immunoproteasome core particle = complex of 2 20S CP immunoproteasome inner ring, 2 20S CP outer ring
  20S CP immunoproteasome inner ring = complex of PSMB9, PSMB10, PSMB3, PSMB8, PSMB7, PSMB6, PSMB4
Evidence (PubMed): 16818754, 38600324, 15224092, 15908954, 20351195, 35799704, 17039255, 37141766, 37352349, 35858375, 25688236, 15944226, 38326304, 33531497, 29167449, 11350924, 38458995, 30479383, 33262340, 27049119, 25033340, 23495936, 30061897, 22822185, 19917696, 35563886, 26636107, 24418325
Follows, from another pathway: Formation of the immunoproteasome
Leads on, in another pathway, to: Trimming of N-ter extended precursor fragments by cytosolic aminopeptidases; Transport of Antigen peptide in to ER

Participating genes (19): PSMA1, PSMA2, PSMA3, PSMA4, PSMA5, PSMA6, PSMA7, PSMB1, PSMB10, PSMB2, PSMB3, PSMB4, PSMB5, PSMB6, PSMB7, PSMB8, PSMB9, PSME1, PSME2

Name of the pathway: Antigen processing: Ub, ATP-independent proteasomal degradation
Reactome R-HSA-9912633; GO: proteasomal ubiquitin-independent protein catabolic process (GO:0010499)

Parent pathway: Class I MHC mediated antigen processing & presentation

Intracellular foreign or aberrant host proteins are cleaved into peptide fragments of a precise size, such that they can be loaded on to class I major histocompatibility complex (MHC I) molecules and presented externally to cytotoxic CD8+ T lymphocytes (CTLs) (reviewed by Embgenbroich M & Burgdorf S 2018). In the cytosol, CTL-recognized peptides are generated by proteasomes, which exist as a mixture of compositionally distinct complexes (reviewed by Kloetzel PM 2004; Habib JA et al., 2022). The proteasome complex consists of 20S proteolytic core particle (CP) associated with a regulatory particle (RP) such as 19S RP or PA28 RP (Zhao J et al. 2022; Adolf F et al., 2024; reviewed by Watanabe A et al., 2022). The catalytic subunits PSMB6 (β1), PSMB7 (β2), and PSMB5 (β5) within 20S CP exhibit caspase-like, trypsin-like, and chymotrypsin-like activities, respectively (Vigneron N et al. 2015; Rut W & Drag M 2016). During peptide bond cleavage, threonine from the active site of the catalytic β-subunit binds to the N-terminal peptide fragment forming an unstable acyl-enzyme intermediate, where a peptide fragment remains attached to the proteasome. Subsequently, a water molecule hydrolyzes the bond between the peptide and the proteasome, resulting in the release of the peptide's C-terminal end (Mishto M et al. 2012; Ebstein F et al. 2016; Soh WT et al., 2024). Either one or two regulatory particles (RP) can attach to the 20S CP (Zhao J et al. 2022; Adolf F et al., 2024; reviewed by Watanabe A et al., 2022). The 19S RP binds 20S CP to form the 26S proteasome, which degrades both foreign and self-proteins in the ubiquitin (Ub)- and ATP-dependent manner (Zhu Y et al., 2018; Dong Y et al., 2019; Zhang S et al., 2022; reviewed by Sahu I & Glickman MH 2021a). In addition, a subset of intracellular proteins, especially intrinsically disordered proteins, can directly bind to 20S CP for Ub- and ATP-independent proteasomal degradation (Makaros Y et al., 2023; Mamrosh JL et al., 2023; Pepelnjak M et al., 2024; reviewed by Sahu I & Glickman MH 2021 b; Bialek W et al., 2023). Unlike 19S, the PA28 regulatory particle does not have a ubiquitin receptor; binding of PA28 to the 20S CP promotes Ub-, ATP-independent protein breakdown. PA28 proteasomes are thought to be important for rapid degradation of misfolded proteins under conditions of oxidative stress or degradation of proteins with intrinsically disordered regions (Habib JA et al., 2020; Chen J et al., 2021; Zhao J et al. 2022; reviewed by Thomas T et al. 2023). Various immune cells, such as T cells, B cells, and antigen-presenting cells, constitutively express a specialized form of proteasomes, known as immunoproteasomes, in which the catalytic subunits PSMB6 (β1), PSMB7 (β2), and PSMB5 (β5) of 20S CP are substituted with PSMB9 (β1i), PSMB10 (β2i), and PSMB8 (β5i), respectively (Shin EC et al., 2006; Bai M et al., 2014; Santos R et al., 2017). This variation of the core particle is known as 20S iCP. Immunoproteasomes utilize the PA28 regulatory particle to degrade antigens (Lesne J et al., 2020; Chen J et al., 2021). Under inflammatory conditions, the expression of the catalytic and PA28 regulatory subunits of immunoproteasome is induced by cytokines like interferon-gamma (IFNγ), type I interferons, and tumor necrosis factor alpha (TNF-α). Immunoproteasomes possess enhanced chymotrypsin- and trypsin-like activities, alongside with the reduced caspase-like activity. These distinct enzymatic properties of immunoproteasomes generate substrate cleavage patterns that enhance loading of peptides onto the class I MHC for immune presentation to CTL (reviewed by Tomko RJ and Hochstrasser M 2013).
This Reactome module describes Ub-independent antigen processing by PA28-20S CP and PA28-20S iCP proteasomes.
Evidence (PubMed): 32978409, 35477760, 33498876, 15571818, 35159231, 37759726, 17039255, 37352349, 25912419, 35858375, 38287148, 29636472, 33531497, 38326304, 29167449, 37764516, 30479383, 33262340, 37201526, 25033340, 27049119, 23495936, 33729481, 27176742, 22822185, 35563886